microRNA 26
KEGG ortholog K16984
Symbol: MIR26

[Pathways]
MicroRNAs in cancer (map05206)

[Functional classification]
KEGG Orthology (KO) > Brite Hierarchies > Protein families: signaling and cellular processes > Exosome
KEGG Orthology (KO) > Brite Hierarchies > RNA family > Non-coding RNAs
Exosome > Exosomal RNA > Exosomal RNA of hepatic cancer cells
Exosome > Exosomal RNA > Exosomal RNA of renal carcinoma cells
Exosome > Exosomal RNA > Exosomal RNA of other cancer cells
Non-coding RNAs > Other eukaryotic RNA > Micro RNA

[Genes in model organisms]
Homo sapiens (human): MIR26A1, MIR26A2, MIR26B
Mus musculus (house mouse): Mir26a-1, Mir26b, Mir26a-2
Rattus norvegicus (rat): Mir26b, Mir26a1
Danio rerio (zebrafish): dre-mir-26a-1, mir26a-3, dre-mir-26b, mir26a-2

[References]
Gao J and Liu QG. The role of miR-26 in tumors and normal tissues (Review). Oncol Lett 2:1019-1023 (2011) doi:10.3892/ol.2011.413
